# TsrR regulon

Organism: Shewanella oneidensis MR-1
Source: RegPrecise 3
Regulator type: Transcription factor
Size: 14 genes in 2 operons
Method: comparative genomics reconstruction; positions are relative to the first gene's start codon

Regulated operons:
Operon tsrA-tsrB-tsrC-tsrD-tsrE-tsrF-tsrG-tsrH-tsrI-tsrY-tsrR
  Site: GTTTTTTTAGATCTAAAAAAAC at -250 (score 6.9)
  tsrA (SO0479): Predicted thiosulfate respiratory reductase, cytochrome c-552/4 subunit TsrA
  tsrB (SO0480): Predicted thiosulfate respiratory reductase, rhodanese domain protein TsrB
  tsrC (SO0481): Predicted thiosulfate respiratory reductase maturation protein TsrC, peptidyl-prolyl cis-trans isomerase
  tsrD (SO0482): Predicted thiosulfate respiratory reductase maturation protein TsrD, cytochrome c-type heme lyase
  tsrE (SO0483): Predicted thiosulfate respiratory reductase, 4Fe-4S protein TsrE
  tsrF (SO0484): Predicted thiosulfate respiratory reductase, integral transmembrane protein TsrF
  tsrG (SO0485): Predicted thiosulfate respiratory reductase maturation protein, outer-membrane lipoprotein TsrG
  tsrH (SO0486): Predicted thiosulfate respiratory reductase maturation protein TsrH
  tsrI (SO0487): Predicted thiosulfate respiratory reductasematuration protein TsrI (ATPase)
  tsrY (SO0488): Predicted thiosulfate respiratory reductase maturation transmembrane protein TsrJ
  tsrR (SO0490): Predicted transcriptional regulator, winged HTH domain
Operon ccmF-2-ccmL-ccmH
  Site: GTTTTTTTAGATCTAAAAAAAC at -281 (score 6.9)
  ccmF-2 (SO0478): Cytochrome c heme lyase subunit CcmF
  ccmL (SO0477): Cytochrome c heme lyase subunit CcmL
  ccmH (SO0476): Thioredoxin

Biological process: Thiosulfate reduction
Effector: Thiosulfate
Regulator family: [Other]
Regulator locus tag: SO0490
Regulog: TsrR - Shewanellaceae
